Gcg
Organism: Rattus norvegicus
Protein name: Pro-glucagon

Receptors in cell-cell communication lists:
1. Gcgr (Glucagon receptor): listed by ConnectomeDB2025; PMID 23863937, 4305077
2. Glp1r (Glucagon-like peptide 1 receptor): listed by ConnectomeDB2025; inferred from the human pair; PMID 11116211, 15528268, 7937318, 8404634
3. Glp2r (Glucagon-like peptide 2 receptor): listed by ConnectomeDB2025; PMID 11738243, 9990065